Enzyme: alpha-muurolene synthase
EC 4.2.3.125
Class: Lyases > Carbon-oxygen lyases > Acting on phosphates
Systematic name: (2E,6E)-farnesyl-diphosphate diphosphate-lyase (cyclizing, alpha-muurolene-forming)
Also called: Cop3

Reaction
* (2E,6E)-farnesyl diphosphate = alpha-muurolene + diphosphate

Reactions in KEGG
* trans,trans-Farnesyl diphosphate <=> alpha-Muurolene + Diphosphate (R10004)

Substrates
* (2E,6E)-farnesyl diphosphate

Products
* alpha-muurolene; diphosphate

Comment
* The enzyme has been characterized from the fungus Coprinus cinereus. Also gives germacrene A and gamma-muurolene, see EC 4.2.3.23, germacrene-A synthase and EC 4.2.3.126, gamma-muurolene synthase.

Orthologs
* alpha-muurolene/germacrene-A/gamma-muurolene/(+)-delta-cadinol synthase (COP3, K21927)

History
* EC 4.2.3.125 created 2012

References
* Agger S et al. Diversity of sesquiterpene synthases in the basidiomycete Coprinus cinereus. Mol Microbiol 72:1181-95 (2009) PMID:19400802
* Lopez-Gallego F et al. Selectivity of fungal sesquiterpene synthases: role of the active site's H-1 alpha loop in catalysis. Appl Environ Microbiol 76:7723-33 (2010) PMID:20889795
